A lipid-related gene of Danio rerio (LIPID MAPS Proteome Database).

GO function: heme binding (IEA); peroxidase activity (IDA); prostaglandin-endoperoxide synthase activity (IEA)
GO process: cellular response to organic cyclic compound (IDA); cyclooxygenase pathway (IEA); inflammatory response (IEA); regulation of blood pressure (IEA); response to oxidative stress (IEA)
Domains: Epidermal growth factor-like domain; Haem peroxidase, animal; Haem_peroxidase; Prostaglandin G/H synthase 2

Together, these records describe ptgs2b, prostaglandin-endoperoxide synthase 2b (Danio rerio).